NUMB: pathway-derived functional interactions
Reactome functional interaction network. Organism: Homo sapiens.

- NUMB acts on [catalysis, same complex, shared input] GLI1, RPS27A, SUFU, UBA52, UBB, UBC.
- NUMB inhibits (-) [inhibition] NOTCH3.
- NUMB is acted on by [activation] LNX1, SRC.
- NUMB is acted on by [catalysis] ADRM1, PSMA1, PSMA2, PSMA3, PSMA4, PSMA5, PSMA6, PSMA7, PSMB1, PSMB2, PSMB3, PSMB4, PSMB5, PSMB6, PSMB7, PSMC1, PSMC2, PSMC3, PSMC4, PSMC5, PSMC6, PSMD1, PSMD11, PSMD12, PSMD13, PSMD14, PSMD2, PSMD3, PSMD6, PSMD7, PSMD8, SEM1.
- NUMB is acted on by [expression control] FOS.
- NUMB is functionally linked, without direction, to [activation, inhibition, same complex, shared input] NOTCH1.
- NUMB is functionally linked, without direction, to [same complex, shared input] ITCH, L1CAM.
- NUMB is functionally linked, without direction, to [same complex] AP2A1, AP2A2, CDH1, CTNNA1, CTNNB1, DPYSL2, F2RL2, PARD6A, PRKCI, PRKCZ.